# Ganglioside Lex-GM1(d20:1(4E))

SwissLipids class SLM:000758516.
Synonyms: alpha-L-fucosyl-(1->3)-[beta-D-galactosyl-(1->4)]-N-acetyl-beta-D-glucosaminyl-(1->3)-beta-D-galactosyl-(1->3)-N-acetyl-beta-D-galactosaminyl-(1->4)-[N-acetyl-alpha-neuraminosyl-(2->3)]-beta-D-galactosyl-(1->4)-beta-D-glucosyl-(1<->1')-ceramide(d20:1(4E))(1-)
Parent class: alpha-L-fucosyl-(1->3)-[beta-D-galactosyl-(1->4)]-N-acetyl-beta-D-glucosaminyl-(1->3)-beta-D-galactosyl-(1->3)-N-acetyl-beta-D-galactosaminyl-(1->4)-[N-acetyl-alpha-neuraminosyl-(2->3)]-beta-D-galactosyl-(1->4)-beta-D-glucosyl-(11')-ceramide(1-)
Formula: C78H132N4O45R
SMILES: O([C@@H]1[C@H](O[C@@H](OC[C@@H]([C@@H](/C=C/CCCCCCCCCCCCCCC)O)NC(*)=O)[C@@H]([C@H]1O)O)CO)[C@H]2[C@@H]([C@H]([C@H]([C@H](O2)CO)O[C@H]3[C@@H]([C@H]([C@H]([C@H](O3)CO)O)O[C@H]4[C@@H]([C@H]([C@H]([C@H](O4)CO)O)O[C@H]5[C@@H]([C@H]([C@@H]([C@H](O5)CO)O[C@H]6[C@@H]([C@H]([C@H]([C@H](O6)CO)O)O)O)O[C@@H]7O[C@H]([C@H]([C@H]([C@@H]7O)O)O)C)NC(C)=O)O)NC(C)=O)O[C@@]8(C[C@@H]([C@H]([C@@](O8)([C@@H]([C@@H](CO)O)O)[H])NC(C)=O)O)C(=O)[O-])O
ChEBI: CHEBI:142182
Lipid structures in the class: 85